EFEMP2
Type: protein
Organism: Homo sapiens
Identifier: O95967
Protein name: EGF-containing fibulin-like extracellular matrix protein 2

Curated causal relations that act on it:
- LOX (Protein-lysine 6-oxidase) up-regulates the activity of EFEMP2 by binding.
  Evidence (PMID 19570982; Homo sapiens): Fibulin-4 directly binds LOX, and this interaction enhances fibulin-4 binding to tropoelastin, thus forming a ternary complex that may be critical for elastin cross-linking.
- FBN1 (Fibrillin-1) down-regulates the activity of EFEMP2 by binding.
  Evidence (PMID 19570982; Homo sapiens; Regulation of binding): Fibulin-4 and -5 are extracellular glycoproteins with essential non-compensatory roles in elastic fiber assembly. Both fibulins differentially bound N-terminal fibrillin-1, which strongly inhibited their binding to lysyl oxidase and tropoelastin.